A glycan

## Properties
* Mass: 3026.8
* Composition: (Gal)3 (GlcNAc)5 (LFuc)1 (Man)3 (Neu5Ac)3

The glycan described above: (Gal)3 (GlcNAc)5 (LFuc)1 (Man)3 (Neu5Ac)3
KEGG glycan G04438

## Cross-references
* CCSD
* GlyTouCan: G83425EJ
* JCGGDB: JCGG-STR010952
